MNXR202395: reaction in the MetaNetX namespace

Reaction: S-adenosyl-L-homocysteine + H(+) + reticuline = S-adenosyl-L-methionine + norreticuline
Mass and charge balanced.
Compounds:
- S-adenosyl-L-homocysteine (MNXM1102167; chebi:57856), C14H20N6O5S, charge 0, SMILES NC1=NC=NC2=C1N=CN2[C@@H]1O[C@H](CSCC[C@H]([NH3+])C(=O)[O-])[C@@H](O)[C@H]1O
- H(+) (MNXM1; mnx:PROTON), H, charge 1, SMILES [H+]
- reticuline (MNXM80727; chebi:194518), C19H24NO4, charge 1, SMILES COC1=CC2=C(C=C1O)C(CC1=CC(O)=C(OC)C=C1)[NH+](C)CC2
- S-adenosyl-L-methionine (MNXM1363767; chebi:59789), C15H23N6O5S, charge 1, SMILES C[S+](CC[C@H]([NH3+])C(=O)[O-])C[C@H]1O[C@@H](N2C=NC3=C2N=CN=C3N)[C@H](O)[C@@H]1O
- norreticuline (MNXM64954; chebi:194517), C18H22NO4, charge 1, SMILES COC1=CC2=C(C=C1O)C(CC1=CC(O)=C(OC)C=C1)[NH2+]CC2

The same reaction in each source database:
- Rhea 76055: norreticuline + S-adenosyl-L-methionine = reticuline + S-adenosyl-L-homocysteine + H(+)
